Organism: Drosophila melanogaster
Source: iPTMnet
Note: the organism is that of the substrates

Substrates (phosphorylation sites) (1):
- His3: T4 (UniProt); PMID 32750047

Enzyme: Haspin
